Category: Troponin complex subunits
Organism: Homo sapiens
Source: HGNC, mainclass

Members (8):
TNNC1, TNNC2, TNNI1, TNNI2, TNNI3, TNNT1, TNNT2, TNNT3